Protoheme biosynthesis in Legionella pneumophila (strain Paris)

Class: Porphyrin-containing compound metabolism

Sub-pathway: protoheme from protoporphyrin-IX
Step 1 of 1: Ferrochelatase, gene hemH (lpp0492), UniProt Q5X7W3, EC 4.98.1.1
  heme b + 2 H(+) = protoporphyrin IX + Fe(2+) [RHEA:22584]
  Location: Cytoplasm
  Evidence for the pathway: by sequence model
